Caption: The schematic cardiolipin biosynthesis and remodeling pathway. CDP-DAG is used in the mitochondria to form the metabolic intermediate PG phosphate for the synthesis of PG through a dephosphorylation activity. Newly synthesized cardiolipin (immature cardiolipin) is formed by the condensation of PG and CDP-DAG. Immature cardiolipin is then deacylated to form monolysocardiolipin and then reacylated using acyl chains from acyl CoA or the sn-2 acyl chain of phosphatidylcholine and phosphatidylethanolamine. This remodeling process yields mature cardiolipin.
Paper: Dynamic simulation of cardiolipin remodeling: greasing the wheels for an interpretative approach to lipidomics. Michael A. Kiebish, et al. J Lipid Res. 2010 Aug;51(8):2153-2170. PMC2903823, F1
Pathway figure: The schematic cardiolipin biosynthesis and remodeling pathway
